MNXR177128: RXN-8222.c

Reaction: acetylajmaline (MNXM491027) = Ajmaline (MNXM733616)
Not balanced or not checked.

The same reaction in each source database:
- ModelSEED rxn24704 (RXN-8222.c): acetylajmaline = Ajmaline
